Pathway figure: Pathophysiology of SH in stroke
Paper: Stress Hyperglycemia as a Prognostic Indicator of the Clinical Outcomes in Patients with Stroke: A Comprehensive Literature Review. Majed Mohammad Alabdali, et al. Biomedicines. 2025 Aug;13(8). PMC12383850, F2
Candidate Homo sapiens genes, from OCR of the figure and alias matching: CRH, POMC, TNF, IL1B, IL6, CCL2, SLC2A4, SLC2A1, SLC2A3

Caption: Pathophysiology of SH in stroke. SH mechanisms represent a complex interaction between glucose regulatory centers, the HPA axis, the sympathetic adrenomedullary system, and various humoral factors. Activation of the VMH by stress signals will initiate excessive glucose production via stimulation of the HPA axis and the sympathetic adrenomedullary system. The adrenal medulla is stimulated to release catecholamines through the paraventricular nucleus (PVN)–ventrolateral medulla (VLM)–intermediolateral column (IML) pathway. Concurrently, the adrenal cortex is stimulated to release cortisol. These hormones, together with the effects of glucagon, and growth hormone promote hepatic glycogenolysis and gluconeogenesis. Finally, this response is amplified by the release of pro-inflammatory cytokines, creating a viscous cycle. TNF-a: Tumor necrosis factor-alpha; ACTH: Adrenocorticotropic hormone; CRH: Corticotropin-releasing hormone; IL-1B: Interleukin-1 beta; IL-6: Interleukin-6; FFA: Free fatty acids; MCP-1: Monocyte chemoattractant protein-1; GLUT1: Glucose transporter type 1; GLUT3: Glucose transporter type 3; GLUT4: Glucose transporter type 4
